A pathway in Bos taurus.

Interactions (the order is not curated; it follows the arrows of the diagram):
1. Irinotecan leads to SN-38 (catalysed by CES1, CES2, BCHE; PMID 10197614)
2. Irinotecan leads to Irinotecan
3. SN-38 leads to Neutropenia
4. SN-38 leads to SN-38 (promoted by SLCO1B1 (SLCO1B2); PMID 15608127)
5. SN-38 leads to SN-38 (promoted by ABCC1; PMID 10220571)
6. SN-38 leads to SN-38G (catalysed by UGT1A9, UGT1A1; PMID 11990381, 12181437, 12730278, 9466980)
7. SN-38 leads to SN-38 (promoted by (ABCC1, ABCC2, ABCG2); PMID 12810652)
8. SN-38G leads to SN-38G (promoted by ABCC2)
9. SN-38G leads to SN-38
10. SN-38 leads to SN-38G (with UGT1A10, UGT1A1; PMID 12893990)
11. SN-38 leads to Diarrhea
12. Irinotecan leads to M4 (catalysed by CYP3A5, CYP3A4; PMID 10815927, 11602529)
13. Irinotecan leads to APC (catalysed by CYP3A4; PMID 10815927, 11602529)
14. Irinotecan leads to NPC1 (catalysed by CYP3A4, CYP3A5; PMID 10815927, 11602529)
15. Irinotecan leads to SN-38 (catalysed by (CES2, CES1); PMID 12960109)
16. Irinotecan leads to Irinotecan (promoted by (ABCC2, ABCC1); PMID 14646693)
17. NPC1 leads to SN-38 (promoted by CES2, CES1)
18. Irinotecan leads to SN-38 (promoted by (CES2, CES1); PMID 12960109)

Genes and proteins (14): NPC1, UGT1A10, ABCC2, CES2, CES1, CYP3A4, BCHE, ABCC1, UGT1A9, APC, UGT1A1, CYP3A5, ABCG2, SLCO1B2

Metabolites: SN-38G (CHEBI:8990), Irinotecan (CHEBI:80630), SN-38 (CHEBI:8988), M4

This is the pathway: Irinotecan pathway
Bos taurus pathway, WikiPathways WP1080
This pathway was inferred from Homo sapiens pathway WP229 with a 82.0% conversion rate.
Classified as: cancer; diarrhea; irinotecan drug pathway; enterocyte; hepatocyte; neutropenia

This pathway shows the biotransformation of the chemotherapy prodrug irinotecan to form the active metabolite SN-38, an inhibitor of DNA topoisomerase I. SN-38 is primarily metabolized to the inactive SN-38 glucuronide by UGT1A1, the isoform catalyzing bilirubin glucuronidation. Irinotecan is used in the treatment of metastatic colorectal cancer, small cell lung cancer and several other solid tumors. There is large interpatient variability in response to irinotecan, as well as severe side effects such as diarrhea and neutropenia, which might be explained in part by genetic variation in the metabolic enzymes and transporters depicted here. Well-known variants to effect this pathway are the promoter polymorphic repeat in UGT1A1 (UGT1A1*28) and the 1236C>T polymorphism in ABCB1. While UGT1A1*28 genotype has been associated with toxicity, further evidence is needed to describe the roles of ABCB1 variants in toxicity.

Source: PharmGkb.

Diagram labels: Model human liver cell showing blood, bile and intestinal compartments, indicating tissue involvment of genes in the irinotecan pathway.; Liver cell; Intestine
Notes on components:
- M4: molecular weight, 558
References:
- Sai K et al. (2001) A new metabolite of irinotecan in which formation is mediated by human hepatic cytochrome P-450 3A4. Drug Metab Dispos. PMID 11602529
- Sai K et al. (2003) Haplotype analysis of ABCB1/MDR1 blocks in a Japanese population reveals genotype-dependent renal clearance of irinotecan. Pharmacogenetics. PMID 14646693
- Santos A et al. (2000) Metabolism of irinotecan (CPT-11) by CYP3A4 and CYP3A5 in humans. Clin Cancer Res. PMID 10815927
- Desai AA et al. (2003) UGT pharmacogenomics: implications for cancer risk and cancer therapeutics. Pharmacogenetics. PMID 12893990
- Nozawa T et al. (2005) Role of organic anion transporter OATP1B1 (OATP-C) in hepatic uptake of irinotecan and its active metabolite, 7-ethyl-10-hydroxycamptothecin: in vitro evidence and effect of single nucleotide polymorphisms. Drug Metab Dispos. PMID 15608127
- Morton CL et al. (1999) The anticancer prodrug CPT-11 is a potent inhibitor of acetylcholinesterase but is rapidly catalyzed to SN-38 by butyrylcholinesterase. Cancer Res. PMID 10197614
- Mathijssen RH et al. (2003) Irinotecan pathway genotype analysis to predict pharmacokinetics. Clin Cancer Res. PMID 12960109
- Iyer L et al. (1998) Genetic predisposition to the metabolism of irinotecan (CPT-11). Role of uridine diphosphate glucuronosyltransferase isoform 1A1 in the glucuronidation of its active metabolite (SN-38) in human liver microsomes. J Clin Invest. PMID 9466980
- Jinno H et al. (2003) Functional characterization of human UDP-glucuronosyltransferase 1A9 variant, D256N, found in Japanese cancer patients. J Pharmacol Exp Ther. PMID 12730278
- Gagné JF et al. (2002) Common human UGT1A polymorphisms and the altered metabolism of irinotecan active metabolite 7-ethyl-10-hydroxycamptothecin (SN-38). Mol Pharmacol. PMID 12181437
- Rajendra R et al. (2003) Differential effects of the breast cancer resistance protein on the cellular accumulation and cytotoxicity of 9-aminocamptothecin and 9-nitrocamptothecin. Cancer Res. PMID 12810652
- Chen ZS et al. (1999) ATP-Dependent efflux of CPT-11 and SN-38 by the multidrug resistance protein (MRP) and its inhibition by PAK-104P. Mol Pharmacol. PMID 10220571
- Iyer L et al. (2002) UGT1A1*28 polymorphism as a determinant of irinotecan disposition and toxicity. Pharmacogenomics J. PMID 11990381